Organism: Chromohalobacter israelensis (strain ATCC BAA-138 / DSM 3043 / CIP 106854 / NCIMB 13768 / 1H11) (Chromohalobacter salexigens)

Sub-pathway: nicotinate D-ribonucleotide from nicotinate
Step 1 of 1: Nicotinate phosphoribosyltransferase, gene pncB (Csal_0941), UniProt Q1QZ10, EC 6.3.4.21
  5-phospho-alpha-D-ribose 1-diphosphate + nicotinate + ATP + H2O = nicotinate beta-D-ribonucleotide + ADP + phosphate + diphosphate [RHEA:36163]
  Function: Catalyzes the synthesis of beta-nicotinate D-ribonucleotide from nicotinate and 5-phospho-D-ribose 1-phosphate at the expense of ATP.
  Evidence for the pathway: by sequence model

Sub-pathway: deamido-NAD(+) from nicotinate D-ribonucleotide
Step 1 of 1: Probable nicotinate-nucleotide adenylyltransferase, gene nadD (Csal_1542), UniProt Q1QXB3, EC 2.7.7.18
  nicotinate beta-D-ribonucleotide + ATP + H(+) = deamido-NAD(+) + diphosphate [RHEA:22860]
  Function: Catalyzes the reversible adenylation of nicotinate mononucleotide (NaMN) to nicotinic acid adenine dinucleotide (NaAD).
  Evidence for the pathway: by sequence model

Pathway: NAD(+) biosynthesis (cofactor biosynthesis) in Chromohalobacter israelensis (strain ATCC BAA-138 / DSM 3043 / CIP 106854 / NCIMB 13768 / 1H11) (Chromohalobacter salexigens).
